CELSR3 (Homo sapiens): relations recorded in Comparative Toxicogenomics Database
This database curates links between chemicals and genes. Its gene-to-gene pairs are inferred by rule, often only because both genes are linked to the same chemical, so the cited papers may not show a direct effect.

CELSR3 has its expression controlled by NOG [PMID 27188386]; TGFB1 [PMID 30165855].
CELSR3 is affected by 17beta-estradiol [PMID 30165855]; 2-methylcholine [PMID 21179406]; 4,4'-sulfonyldiphenol [PMID 31601247]; Aflatoxin B2 alpha [PMID 30157460]; Arsenic [PMID 25304211]; N(alpha)-methyl-L-tryptophan [PMID 31054353]; Resveratrol [PMID 23557933]; Zinc deficiency [PMID 18356318]; all-trans-retinoic acid [PMID 21934132]; aristolochic acid A [PMID 33212167]; benzo[a]pyrene [PMID 27901495, 30157460]; benzo[e]pyrene [PMID 30157460]; cisplatin [PMID 27392435]; dexamethasone [PMID 12782123]; dicrotophos [PMID 28302478]; dorsomorphin [PMID 27188386]; doxorubicin [PMID 29803840]; emodin [PMID 16045814]; hydrogen peroxide [PMID 21179406]; methapyrilene [PMID 30157460]; naphthoquinone [PMID 23811387]; niclosamide [PMID 28284560]; phenylmercury acetate [PMID 26272509, 27188386]; quercitrin [PMID 25193878]; temozolomide [PMID 31758290].
CELSR3 is affected by trichostatin A [PMID 26705709]; tunicamycin [PMID 29453283]; valproic acid [PMID 23179753, 25979313, 26705709, 29154799].